rapA-phrA
Bacillus subtilis 168, DBTBS 4.1

Genes
Genes Synonyms Direction Genome position Function COG ID
rapA spo0L + 1315869..1317005 COG5091
phrA gsiAB + 1316995..1317129

 

Operon evidence: hybrid formation with RNA probes; nuclease protection experiments
Reference: Mueller JP, et al. (1992), Genbank AF034138

Promoters

Binding factor Regulation Location Absolute position Binding seq.(cis-element) Experimental evidence
ComA Positive -75:-36 1315763..1315802 TTGCGGTTAGCCGAAATTCGACAATTGCGGTTATTTTGCG Mueller JP, et al. (1992): DP RO DB
Spo0A Negative ND ND ND Mueller JP & Sonenshein AL (1992): DB RG
Molle V, et al. (2003): GS CH
SigA Promoter -50:+19 1315788..1315856 TGCGGTTATTTTGCGTTCTTCTTTTTCTTGTAAATATGATAAAATATGACATATCTCGGGTAATTCAAA Mueller JP, et al. (1992): PE
Jarmer H, et al. (2001): PE SDM HM

Terminator

Terminator sequence Absolute position Position from stop codon Free energy [kcal/mol] Downstream of
ATAAAAAAAGACCCTTAGGGCTTTTTATTTCTTCAGCTTCCATTCTTTTAT
    >>>>>>>>>>   <<<<<<<<<
1317137..1317158
8..29
-6.7
phrA
